(R)-pantothenate biosynthesis in Thermus thermophilus (strain ATCC 27634 / DSM 579 / HB8)

Class: Cofactor biosynthesis

Sub-pathway: (R)-pantoate from 3-methyl-2-oxobutanoate
Step 1 of 2: 3-methyl-2-oxobutanoate hydroxymethyltransferase, gene panB (TTHA0407), UniProt Q5SL86, EC 2.1.2.11
  (6R)-5,10-methylene-5,6,7,8-tetrahydrofolate + 3-methyl-2-oxobutanoate + H2O = 2-dehydropantoate + (6S)-5,6,7,8-tetrahydrofolate [RHEA:11824]
  Cofactors: Mg(2+)
  Location: Cytoplasm
  Function: Catalyzes the reversible reaction in which hydroxymethyl group from 5,10-methylenetetrahydrofolate is transferred onto alpha-ketoisovalerate to form ketopantoate.
  Evidence for the pathway: by sequence model

Sub-pathway: beta-alanine from L-aspartate
Step 1 of 1: Aspartate 1-decarboxylase, gene panD (TTHA0606), UniProt Q5SKN7, EC 4.1.1.11
  L-aspartate + H(+) = beta-alanine + CO2 [RHEA:19497]
  Cofactors: pyruvate
  Location: Cytoplasm
  Function: Catalyzes the pyruvoyl-dependent decarboxylation of aspartate to produce beta-alanine.
  Evidence for the pathway: by sequence model

Sub-pathway: (R)-pantothenate from (R)-pantoate and beta-alanine
Step 1 of 1: Pantothenate synthetase, gene panC (TTHA1775), UniProt Q5SHF5, EC 6.3.2.1
  (R)-pantoate + beta-alanine + ATP = (R)-pantothenate + AMP + diphosphate + H(+) [RHEA:10912]
  Location: Cytoplasm
  Evidence for the pathway: by sequence model
